Reaction: mycobacterial arabinogalactan containing linear arabinofuran (MNXM12299) + 3 trans,octa-cis-decaprenylphospho-beta-D-arabinofuranose (MNXM1372587) = (Araf)64(Galf)30-Rha-GlcNAc-P-P-C50 (MNXM1371053) + 3 trans,octa-cis-decaprenyl phosphate (MNXM1371455)
Not balanced or not checked.
Compounds:
- mycobacterial arabinogalactan containing linear arabinofuran (MNXM12299; seedM:cpd23216), C514H835NO382P2, charge -2, SMILES C/C=C(/C)CC/C=C(/C)CC/C=C(/C)CC/C=C(/C)CC/C=C(/C)CC/C=C(/C)CC/C=C(/C)CC/C=C(/C)CC/C=C(\C)CC/C=C(\C)COP(=O)([O-])OP(=O)([O-])O[C@@H]1O[C@H](CO)[C@@H](O[C@@H]2O[C@@H](C)[C@H](O[C@@H]3OC([C@@H](CO)O[C@@H]4OC([C@H](O)CO[C@@H]5OC([C@@H](CO)O[C@@H]6OC([C@@H](CO[C@@H]7OC([C@@H](CO)O[C@@H]8OC([C@@H](CO[C@@H]9OC([C@@H](CO)O[C@@H]%10OC([C@@H](CO[C@@H]%11OC([C@@H](CO)O[C@@H]%12OC([C@H](O)CO[C@@H]%13OC([C@@H](CO)OC%14OC([C@H](O)CO[C@@H]%15OC([C@@H](CO)O[C@@H]%16OC([C@H](O)CO[C@@H]%17OC([C@@H](CO)O[C@@H]%18OC([C@H](O)CO[C@@H]%19OC([C@@H](CO)O[C@@H]%20OC([C@H](O)CO[C@@H]%21OC([C@H](CO)O[C@@H]%22OC([C@H](O)CO[C@@H]%23OC([C@@H](CO)O[C@@H]%24OC([C@H](O)CO[C@@H]%25OC([C@@H](CO)O[C@@H]%26OC([C@H](O)CO[C@@H]%27OC([C@@H](CO)O[C@@H]%28OC([C@H](O)CO[C@@H]%29OC([C@@H](CO)O[C@@H]%30OC([C@H](O)CO[C@@H]%31OC([C@@H](CO)O[C@@H]%32OC([C@H](O)CO)[C@H](O)[C@H]%32O)[C@H](O)[C@H]%31O)[C@H](O)[C@H]%30O)[C@H](O)[C@H]%29O)[C@H](O)[C@H]%28O)[C@H](O)[C@H]%27O)[C@H](O)[C@H]%26O)[C@H](O)[C@H]%25O)[C@H](O)[C@H]%24O)[C@H](O)[C@H]%23O)[C@H](O)[C@H]%22O)[C@H](O)[C@H]%21O)[C@H](O)[C@H]%20O)[C@H](O)[C@H]%19O)[C@H](O)[C@H]%18O)[C@H](O)[C@H]%17O)[C@H](O)[C@H]%16O)[C@H](O)[C@H]%15O)[C@H](O)C%14=O)[C@H](O)[C@H]%13O)[C@H](O)[C@H]%12O)[C@H](O)[C@H]%11O)OC%11O[C@H](COC%12O[C@H](COC%13O[C@H](COC%14O[C@H](COC%15O[C@H](COC%16O[C@H](COC%17O[C@H](COC%18O[C@H](COC%19O[C@H](COC%20O[C@H](COC%21O[C@H](COC%22O[C@H](COC%23O[C@H](COC%24O[C@H](COC%25O[C@H](COC%26O[C@H](COC%27O[C@H](COC%28O[C@H](CO)[C@@H](O)[C@@H]%28O)[C@@H](O)[C@@H]%27O)[C@@H](O)[C@@H]%26O)[C@@H](O)[C@@H]%25O)[C@@H](O)[C@@H]%24O)[C@@H](O)[C@@H]%23O)[C@@H](O)[C@@H]%22O)[C@@H](O)[C@@H]%21O)[C@@H](O)[C@@H]%20O)[C@@H](O)[C@@H]%19O)[C@@H](O)[C@@H]%18O)[C@@H](O)[C@@H]%17O)[C@@H](O)[C@@H]%16O)[C@@H](O)[C@@H]%15O)[C@@H](O)[C@@H]%14O)[C@@H](O)[C@@H]%13O)[C@@H](O)[C@@H]%12O)[C@@H](O)[C@@H]%11O)[C@H](O)[C@H]%10O)[C@H](O)[C@H]9O)OC9O[C@H](COC%10O[C@H](COC%11O[C@H](COC%12O[C@H](COC%13O[C@H](COC%14O[C@H](COC%15O[C@H](COC%16O[C@H](COC%17O[C@H](COC%18O[C@H](COC%19O[C@H](COC%20O[C@H](COC%21O[C@H](COC%22O[C@H](COC%23O[C@H](COC%24O[C@H](COC%25O[C@H](COC%26O[C@H](CO)[C@@H](O)[C@@H]%26O)[C@@H](O)[C@@H]%25O)[C@@H](O)[C@@H]%24O)[C@@H](O)[C@@H]%23O)[C@@H](O)[C@@H]%22O)[C@@H](O)[C@@H]%21O)[C@@H](O)[C@@H]%20O)[C@@H](O)[C@@H]%19O)[C@@H](O)[C@@H]%18O)[C@@H](O)[C@@H]%17O)[C@@H](O)[C@@H]%16O)[C@@H](O)[C@@H]%15O)[C@@H](O)[C@@H]%14O)[C@@H](O)[C@@H]%13O)[C@@H](O)[C@@H]%12O)[C@@H](O)[C@@H]%11O)[C@@H](O)[C@@H]%10O)[C@@H](O)[C@@H]9O)[C@H](O)[C@H]8O)[C@H](O)[C@H]7O)OC7O[C@H](COC8O[C@H](COC9O[C@H](COC%10O[C@H](COC%11O[C@H](COC%12O[C@H](COC%13O[C@H](COC%14O[C@H](COC%15O[C@H](COC%16O[C@H](COC%17O[C@H](COC%18O[C@H](COC%19O[C@H](COC%20O[C@H](COC%21O[C@H](COC%22O[C@H](COC%23O[C@H](COC%24O[C@H](CO)[C@@H](O)[C@@H]%24O)[C@@H](O)[C@@H]%23O)[C@@H](O)[C@@H]%22O)[C@@H](O)[C@@H]%21O)[C@@H](O)[C@@H]%20O)[C@@H](O)[C@@H]%19O)[C@@H](O)[C@@H]%18O)[C@@H](O)[C@@H]%17O)[C@@H](O)[C@@H]%16O)[C@@H](O)[C@@H]%15O)[C@@H](O)[C@@H]%14O)[C@@H](O)[C@@H]%13O)[C@@H](O)[C@@H]%12O)[C@@H](O)[C@@H]%11O)[C@@H](O)[C@@H]%10O)[C@@H](O)[C@@H]9O)[C@@H](O)[C@@H]8O)[C@@H](O)[C@@H]7O)[C@H](O)[C@H]6O)[C@H](O)[C@H]5O)[C@H](O)[C@H]4O)[C@H](O)[C@H]3O)[C@@H](O)[C@H]2O)[C@H](O)[C@H]1NC(C)=O
- trans,octa-cis-decaprenylphospho-beta-D-arabinofuranose (MNXM1372587; chebi:65066), C55H90O8P, charge -1, SMILES CC(C)=CCC/C(C)=C/CC/C(C)=C\CC/C(C)=C\CC/C(C)=C\CC/C(C)=C\CC/C(C)=C\CC/C(C)=C\CC/C(C)=C\CC/C(C)=C\COP(=O)([O-])O[C@@H]1O[C@H](CO)[C@@H](O)[C@@H]1O
- (Araf)64(Galf)30-Rha-GlcNAc-P-P-C50 (MNXM1371053; seedM:cpd23214), C409H667NO298P2, charge -2, SMILES C/C=C(/C)CC/C=C(/C)CC/C=C(/C)CC/C=C(/C)CC/C=C(/C)CC/C=C(/C)CC/C=C(/C)CC/C=C(/C)CC/C=C(\C)CC/C=C(\C)COP(=O)([O-])OP(=O)([O-])O[C@@H]1O[C@H](CO)[C@@H](O[C@@H]2O[C@@H](C)[C@H](O[C@@H]3OC([C@@H](CO)O[C@@H]4OC([C@H](O)CO[C@@H]5OC([C@@H](CO)O[C@@H]6OC([C@@H](CO[C@@H]7OC([C@@H](CO)O[C@@H]8OC([C@@H](CO[C@@H]9OC([C@@H](CO)O[C@@H]%10OC([C@@H](CO[C@@H]%11OC([C@@H](CO)O[C@@H]%12OC([C@H](O)CO[C@@H]%13OC([C@@H](CO)OC%14OC([C@H](O)CO[C@@H]%15OC([C@@H](CO)O[C@@H]%16OC([C@H](O)CO[C@@H]%17OC([C@@H](CO)O[C@@H]%18OC([C@H](O)CO[C@@H]%19OC([C@@H](CO)O[C@@H]%20OC([C@H](O)CO[C@@H]%21OC([C@@H](CO)O[C@@H]%22OC([C@H](O)CO[C@@H]%23OC([C@@H](CO)O[C@@H]%24OC([C@H](O)CO[C@@H]%25OC([C@@H](CO)O[C@@H]%26OC([C@H](O)CO[C@@H]%27OC([C@@H](CO)O[C@@H]%28OC([C@H](O)CO[C@@H]%29OC([C@@H](CO)O[C@@H]%30OC([C@H](O)CO[C@@H]%31OC([C@@H](CO)O[C@@H]%32OC([C@H](O)CO)[C@H](O)[C@H]%32O)[C@H](O)[C@H]%31O)[C@H](O)[C@H]%30O)[C@H](O)[C@H]%29O)[C@H](O)[C@H]%28O)[C@H](O)[C@H]%27O)[C@H](O)[C@H]%26O)[C@H](O)[C@H]%25O)[C@H](O)[C@H]%24O)[C@H](O)[C@H]%23O)[C@H](O)[C@H]%22O)[C@H](O)[C@H]%21O)[C@H](O)[C@H]%20O)[C@H](O)[C@H]%19O)[C@H](O)[C@H]%18O)[C@H](O)[C@H]%17O)[C@H](O)[C@H]%16O)[C@H](O)[C@H]%15O)[C@H](O)C%14=O)[C@H](O)[C@H]%13O)[C@H](O)[C@H]%12O)[C@H](O)[C@H]%11O)OC%11O[C@H](COC%12O[C@H](COC%13O[C@H](COC%14O[C@H](COC%15O[C@H](COC%16O[C@H](COC%17O[C@H](COC%18O[C@H](COC%19O[C@H](COC%20O[C@H](CO)[C@@H](O)[C@@H]%20O)[C@@H](O)[C@@H]%19O)[C@@H](O)[C@@H]%18O)[C@@H](O)[C@@H]%17O)[C@@H](O)[C@@H]%16O)[C@@H](O[C@H]%16O[C@H](CO)[C@@H](O)[C@@H]%16O)[C@@H]%15O)[C@@H](O)[C@@H]%14O)[C@@H](O)[C@@H]%13O)[C@@H](O)[C@@H]%12O)[C@@H](O)[C@@H]%11O)[C@H](O)[C@H]%10O)[C@H](O)[C@H]9O)OC9O[C@H](COC%10O[C@H](COC%11O[C@H](COC%12O[C@H](COC%13O[C@H](COC%14O[C@H](COC%15O[C@H](COC%16O[C@H](COC%17O[C@H](COC%18O[C@H](CO)[C@@H](O)[C@@H]%18O)[C@@H](O)[C@@H]%17O)[C@@H](O)[C@@H]%16O)[C@@H](O)[C@@H]%15O)[C@@H](O)[C@@H]%14O)[C@@H](OC%14O[C@H](CO)[C@@H](O)[C@@H]%14O)[C@@H]%13O)[C@@H](O)[C@@H]%12O)[C@@H](O)[C@@H]%11O)[C@@H](O)[C@@H]%10O)[C@@H](O)[C@@H]9O)[C@H](O)[C@H]8O)[C@H](O)[C@H]7O)OC7O[C@H](COC8O[C@H](COC9O[C@H](COC%10O[C@H](COC%11O[C@H](COC%12O[C@H](COC%13O[C@H](COC%14O[C@H](COC%15O[C@H](COC%16O[C@H](CO)[C@@H](O)[C@@H]%16O)[C@@H](O)[C@@H]%15O)[C@@H](O)[C@@H]%14O)[C@@H](O)[C@@H]%13O)[C@@H](O)[C@@H]%12O)[C@@H](OC%12O[C@H](CO)[C@@H](O)[C@@H]%12O)[C@@H]%11O)[C@@H](O)[C@@H]%10O)[C@@H](O)[C@@H]9O)[C@@H](O)[C@@H]8O)[C@@H](O)[C@@H]7O)[C@H](O)[C@H]6O)[C@H](O)[C@H]5O)[C@H](O)[C@H]4O)[C@H](O)[C@H]3O)[C@@H](O)[C@H]2O)[C@H](O)[C@H]1NC(C)=O
- trans,octa-cis-decaprenyl phosphate (MNXM1371455; chebi:65079), C50H81O4P, charge -2, SMILES CC(C)=CCC/C(C)=C/CC/C(C)=C\CC/C(C)=C\CC/C(C)=C\CC/C(C)=C\CC/C(C)=C\CC/C(C)=C\CC/C(C)=C\CC/C(C)=C\COP(=O)([O-])[O-]

The same reaction in each source database:
- ModelSEED: 3 decaprenylphosphoryl-beta-D-arabinofuranose + mycobacterial arabinogalactan containing linear arabinofuran = 3 Decaprenol phosphate + (Araf)64(Galf)30-Rha-GlcNAc-P-P-C50

Names: RXN-11092.c; RXN-11092.p; arabinofuranan 3-O-arabinosyltransferase
EC numbers: 2.4.2.47 (arabinofuranan 3-O-arabinosyltransferase)
Source identifiers: ModelSEED rxn21394, ModelSEED rxn21395
MetaNetX MNXR175911
